# Dab1 (DAB1, reelin adaptor protein)

Organism: Gallus gallus
Source: PhosphoSitePlus regulatory sites

Modified sites with a known effect (1):
- S475 phosphorylation: TPAPRQSsPSKSSAS | function: protein degradation; ubiquitination | PMID 21111810

Protein type: Adaptor/scaffold
UniProt: Q6XBN7
